Organism: Homo sapiens

Regulation collected from pathway and interaction resources:
1. PRKCA (Protein kinase C alpha type) acts on [this gene product] [Adhesome, HPRD, PhosphoSite, REACH, RLIMS-P, Sparser, Wang, iPTMnet, phosphoELM; PMID 11410591, 10400692, 10601311, 10637513, 10698939, 10713677, 10788440, 10827191, 10874027, 10910908, 10926925, 10958682, 10993886, 11006271, 11020382, 11042204, 11278269, 11319202, 11358816, 11359783, 11373274, 11389054, 11397791, 11546775, 11598301, 11706019, 11729190, 11756337, 11825565, 11825911, 11912194, 11976320, 11978735, 12000750, 12138162, 12147684, 12149249, 12167717, 12221082, 12242282, 12409308, 12435806, 12446602, 12446767, 12493740, 12556562, 12609989, 12686550, 12700278, 12711631, 12920017, 12970779, 14500673, 14551191, 14603261, 14623889, 14647472, 14657000, 14713298, 14999683, 15024086, 15026550, 15037618, 15047842, 15065872, 15126379, 15173090, 15175348, 15255949, 15311280, 15327518, 15385434, 15456405, 15457186, 15461588, 15504738, 15509800, 15545271, 15546863, 15574783, 15601748, 15604215, 15632201, 15713897, 15718470, 15735038, 15743829, 15767780, 15782140, 15818404, 15867390, 15919790, 15950905, 15994200, 16000370, 16044149, 16046301, 16081417, 16247449, 16306447, 16310354, 16428343, 16505097, 16546979, 16574378, 16684529, 16707604, 16737962, 16847055, 16908594, 16940331, 16962287, 17041888, 17052767, 17062729, 17156394, 17190791, 17234785, 17237271, 17240336, 17244624, 17272402, 17334390, 17339610, 17347671, 17459875, 17565999, 17634416, 17684018, 17848913, 17928291, 17936702, 18006275, 18024423, 18042541, 18056483, 18056704, 18160431, 18332867, 18339839, 18443205, 18617528, 18678787, 18691552, 18799465, 18931307, 18931661, 18936167, 19047162, 19144640, 19172738, 19185849, 19203586, 19209957, 19345329, 19366811, 19416964, 19472218, 19561084, 19573808, 19593406, 19609947, 19713527, 19745829, 20042122, 20044479, 20054340, 20133777, 20153492, 20153512, 20170512, 20186153, 20212043, 20227043, 20303298, 20347422, 20352103, 20357092, 20412774, 20493810, 20519497, 20606012, 20636478, 20643654, 20686120, 20938636, 21159648, 21215704, 21276823, 21281788, 21329883, 21394080, 21422248, 21474067, 21577208, 21639868, 21658387, 21750219, 21755459, 21767636, 21775285, 21819957, 21878642, 21900501, 21908613, 21908616, 21962515, 21965657, 21986499, 22039466, 22039492, 22080480, 22084245, 22173835, 22173970, 22357623, 22385658, 22629392, 22685300, 22710723, 23188060, 23352416, 23421998, 23542178, 23778885, 23901139, 23995784, 24013425, 24148194, 24213533, 24247980, 24291004, 24297901, 24446434, 24469060, 24531716, 24589236, 24634221, 24670654, 24882578, 24981175, 25063029, 25204656, 25538243, 25587030, 25639875, 25649767, 25650317, 25829446, 25867063, 25944695, 25945840, 26009991, 26148238, 26219398, 26235620, 26364609, 26366732, 26411369, 26536663, 26539823, 26553931, 26621838, 26676747, 26711268, 26893480, 26934000, 27015562, 27147579, 27174919, 27184734, 27226562, 27329724, 27329844, 27342398, 27486771, 27531894, 27626683, 27627109, 27636107, 27642646, 27746162, 27829222, 27982018, 28034907, 28088782, 28209923, 28249908, 28363942, 28402933, 28415692, 28462918, 28559285, 28591580, 28646116, 28674187, 28676490, 28800359, 29113312, 30413706, 30462668, 32005665, 32085396, 32101748, 32131547, 32295843, 32541877, 33592378, 33619528, 33653947, 33690611, 33723214, 33727226, 33730574, 33793628, 33858515, 33874915, 33903121, 33909988, 33984593, 33993653, 34065746, 34077419, 34080025, 34133937, 34194551, 34226680, 34273354, 34301793, 34366869, 34385319, 34418433, 34497151, 34503444, 34516556, 34518211, 34611309, 34637328, 34675073, 34675258, 34686341, 34758018, 34858182, 34909046, 34921839, 34925032, 34938598, 34948236, 34982576, 35015571, 8978681, 9228007, 9445477, 9690513, 15157674, 24632809]
2. PRKDC (DNA-dependent protein kinase catalytic subunit) activates [this gene product] [HINT, HPRD, NCI-PID, PhosphoSite, REACH, RLIMS-P, SIGNOR, Sparser, Wang, iPTMnet, phosphoELM; PMID 15262962, 15678105, 10377409, 10542266, 10625301, 10864894, 10973320, 11002428, 11029403, 11250155, 11278872, 11287317, 11313365, 11313948, 11375271, 11402048, 11409731, 11425855, 11701613, 11731414, 11809760, 11821945, 12000752, 12052823, 12062056, 12077256, 12169689, 12393602, 12429574, 12438236, 12438239, 12499277, 12506011, 12606948, 12644590, 12781924, 12791703, 12818176, 12869565, 12944390, 14500543, 14530366, 14555685, 14593122, 14645219, 14670178, 14679308, 14990993, 15028555, 15047168, 15047712, 15084259, 15169778, 15207915, 15289327, 15314172, 15319269, 15334055, 15383526, 15388791, 15461589, 15467762, 15471950, 15475446, 15537647, 15548374, 15608670, 15623569, 15625077, 15642728, 15684384, 15695828, 15737995, 15792956, 15806160, 15821749, 15831486, 15855334, 15899889, 15905173, 15964826, 15967841, 16043647, 16280327, 16338973, 16357520, 16397245, 16407838, 16497987, 16540596, 16670089, 16753042, 16754797, 16807298, 16891474, 16908595, 16917505, 16963136, 17077177, 17116756, 17116771, 17126298, 17166829, 17210635, 17210830, 17229808, 17237292, 17270736, 17277771, 17283158, 17297446, 17303569, 17329400, 17379600, 17386266, 17537996, 17545609, 17548608, 17562705, 17586693, 17640984, 17709744, 17827393, 17974989, 17993646, 18039660, 18316359, 18321849, 18381446, 18394555, 18456663, 18480058, 18632646, 18677106, 18691549, 18701889, 18728186, 18765673, 19010331, 19060924, 19073147, 19204084, 19223464, 19244117, 19448664, 19477925, 19487463, 19592491, 19638206, 19800394, 19805619, 19875458, 19915805, 19920202, 20028775, 20085797, 20124472, 20145118, 20176926, 20179209, 20211239, 20233713, 20471940, 20501647, 20530876, 20597130, 20622007, 20660158, 20729916, 20804212, 20832730, 20856200, 20957047, 21042280, 21045808, 21106850, 21172654, 21208159, 21242970, 21297104, 21300025, 21310961, 21339742, 21356307, 21532621, 21695150, 21763421, 21795477, 21806543, 21909137, 21940452, 21946537, 21949775, 21996732, 22014578, 22071574, 22084251, 22310280, 22580611, 22975685, 23325788, 23434580, 23462102, 23474758, 23757022, 23899556, 23913047, 23940660, 24102046, 24437487, 24632620, 24652283, 24735537, 24819169, 25071014, 25100728, 25257795, 25320242, 25361894, 25435370, 25447541, 25481872, 25661488, 25719244, 25738875, 25739674, 25745998, 25775124, 25851605, 25868858, 25892239, 25893295, 25918246, 25943101, 26065416, 26146988, 26170313, 26297026, 26351843, 26686089, 26700621, 26740621, 26745759, 26755732, 26848618, 26871475, 26887938, 26902421, 26921343, 27065332, 27120806, 27162341, 27197158, 27391337, 27481935, 27505672, 27542271, 27880719, 28542588, 28558072, 28658616, 28692056, 28915558, 28967905, 28977846, 29088759, 30586628, 31391321, 31679687, 31936857, 31937616, 32833881, 33407730, 33477794, 33512474, 33532186, 33562475, 33566837, 33574930, 33579227, 33664452, 33741342, 33744230, 33753495, 33767437, 33835469, 33836561, 33845796, 33868961, 33891611, 33927349, 33931486, 33941854, 33958720, 33995548, 34011630, 34021259, 34073781, 34087103, 34197700, 34208786, 34257082, 34348155, 34380642, 34381564, 34383763, 34385295, 34405859, 34465724, 34520759, 34522717, 34523696, 34546793, 34562454, 34587475, 34613809, 34634301, 34711683, 34762647, 34780466, 34785213, 34907345, 18439899, 20013032, 28209968, 28450160, 28515473, 29562639, 30065170]
3. PDPK1 (3-phosphoinositide-dependent protein kinase 1) activates [this gene product] [ACSN, Adhesome, BioGRID, CA1, Cui2007, ELM, HINT, HPRD, HPRD-phos, IntAct, Lit-BM-17, NCI-PID, NetPath, PhosphoPoint, PhosphoSite, REACH, RLIMS-P, SIGNOR, SPIKE, SignaLink3, Sparser, Wang, dbPTM, iPTMnet, phosphoELM; PMID 15718470, 17680028, 18802401, 19203586, 10592173, 11313365, 11438723, 11752451, 11825911, 21775285, 9094314, 34513728, 11500365, 12167717, 22569334, 26256536, 10226025, 9368760, 10698680, 11278835, 11445557, 12149249, 14500673, 23397142, 35512704, 10833263, 12176337, 9736715, 9868760, 18662999, 10570282, 10601311, 10679787, 11134526, 11136732, 11241670, 11369519, 11384738, 11809791, 12242303, 12538620, 12750173, 12808134, 14666721, 15550174, 16033886, 16787925, 16798838, 18596232, 19401591, 19844585, 19951971, 20041157, 20153221, 20161206, 20163786, 20361045, 21798082, 22272775, 24169049, 24950409, 25582703, 26937223, 29562639, 30930055, 31988283, 32075106, 33544134, 33815613, 34419139, 35013342, 7637810, 10207050, 10438924, 11042193, 11598012, 14993273, 16189514, 7722458, 8630736, 9104825, 9169478, 9252186, 9642236, 15505410, 18988627, 21071413, 23331499, 18456494, 20333297, 20481595, 8978681, 9512493]
4. MTOR (Serine/threonine-protein kinase mTOR) activates [this gene product] [ACSN, ARN, BioGRID, HINT, HPRD, IntAct, Kinexus, Lit-BM-17, NetPath, PhosphoSite, REACH, SIGNOR, SPIKE, Sparser, Wang, dbPTM, iPTMnet, phosphoELM; PMID 10722653, 10949026, 11274345, 11715018, 11756412, 11923280, 12408816, 15169778, 15718470, 15808505, 16697215, 17052453, 17277771, 17461779, 17517883, 17680028, 18000759, 18372248, 18570873, 18636226, 18925875, 19143635, 19151919, 19203586, 19568798, 19720745, 20027184, 20138985, 20214616, 20338997, 20398329, 20832730, 21157483, 21474067, 9812896, 10910062, 14970221, 11438723, 18505677, 18566586, 18566587, 19299511, 21045808, 21177249, 21343617, 22084251, 22307628, 22337773, 23872070, 24670654, 26293922, 29567957, 30639242, 25241761, 35512704, 15364915, 15899889, 16221682, 17660512, 19844585, 20489726, 21592956, 22272775, 23006971, 23160140, 30205513, 33614606, 14761976, 15047712, 17013611, 20333297, 8978681, 9736715]
5. MAPKAP1 (Target of rapamycin complex 2 subunit MAPKAP1) activates [this gene product] [ACSN, HINT, InnateDB, IntAct, Sparser, Wang; PMID 10722653, 10949026, 11274345, 11715018, 11756412, 11923280, 12408816, 15169778, 15718470, 15808505, 16697215, 17052453, 17277771, 17461779, 17517883, 17680028, 18000759, 18372248, 18570873, 18636226, 18925875, 19143635, 19151919, 19203586, 19568798, 19720745, 20027184, 20138985, 20214616, 20338997, 20398329, 20832730, 21157483, 21474067, 9812896, 16962653, 18566586, 21177249, 24670654, 28264193, 35512704, 19844585]
6. MLST8 (Target of rapamycin complex subunit LST8) activates [this gene product] [ACSN, Wang; PMID 10722653, 10949026, 11274345, 11715018, 11756412, 11923280, 12408816, 15169778, 15718470, 15808505, 16697215, 17052453, 17277771, 17461779, 17517883, 17680028, 18000759, 18372248, 18570873, 18636226, 18925875, 19143635, 19151919, 19203586, 19568798, 19720745, 20027184, 20138985, 20214616, 20338997, 20398329, 20832730, 21157483, 21474067, 9812896]
7. RAC1 (Ras-related C3 botulinum toxin substrate 1) activates [this gene product] [ACSN, Adhesome, HPRD, NCI-PID, Wang; PMID 10722653, 10949026, 11274345, 11715018, 11756412, 11923280, 12408816, 15169778, 15808505, 16697215, 17052453, 17461779, 17680028, 18000759, 18372248, 18570873, 18636226, 18925875, 19143635, 19151919, 19568798, 19720745, 20027184, 20138985, 20214616, 20338997, 20398329, 20832730, 21157483, 21474067, 9812896, 10617634, 12393431]
8. PRR5 (Proline-rich protein 5) activates [this gene product] [ACSN, Wang; PMID 10722653, 10949026, 11274345, 11715018, 11756412, 11923280, 12408816, 15169778, 15808505, 16697215, 17052453, 17461779, 17680028, 18000759, 18372248, 18570873, 18636226, 18925875, 19143635, 19151919, 19568798, 19720745, 20027184, 20138985, 20214616, 20338997, 20398329, 20832730, 21157483, 21474067, 9812896]
9. GSK3B (Glycogen synthase kinase-3 beta) activates [this gene product] [BioGRID, Cui2007, DIP, HINT, HPRD, InnateDB, IntAct, NetPath, SPIKE, Wang; PMID 16009706, 16123141, 17428466, 18505846, 8524413, 14645548, 14701753, 15470047, 15688030, 16282323, 18456494, 19713527, 19995607, 20481595, 20682768, 20856200, 20971641, 21392984, 22337773, 22569334, 23010592, 23824745, 27563096, 30078705, 11035810, 17693255, 35512704, 11278246, 16914735, 17145710]
10. PPP2CA (Serine/threonine-protein phosphatase 2A catalytic subunit alpha isoform) inhibits [this gene product] [ACSN, Adhesome, DEPOD, HINT, HPRD, HPRD-phos, IntAct, Kinexus, SIGNOR, SPIKE, Wang; PMID 10026142, 10995457, 16406523, 16680151, 18039929, 18042541, 18077353, 18559511, 18588945, 19216069, 19556239, 19996169, 20360384, 20452955, 11839802, 12637511, 16044149, 21159657, 11087733, 11812651, 15367694, 18191226, 20186153, 26256536, 27563096, 11438723, 15743829, 18160256]
11. PDK1 ([Pyruvate dehydrogenase (acetyl-transferring)] kinase isozyme 1, mitochondrial) activates [this gene product] [Cui2007, HINT, HPRD, HPRD-phos, InnateDB, Kinexus, PhosphoPoint, PhosphoSite, RLIMS-P, SIGNOR, SPIKE, Sparser, Wang, iPTMnet, phosphoELM; PMID 27166089, 34278744, 9512493, 11278835, 10226025, 10833263, 11087733, 11313365, 11445557, 12149249, 12176337, 12682057, 14500673, 15364915, 15718470, 15743829, 15899889, 9368760, 9736715, 9868760, 11825911, 19897009, 24012393, 15068796, 16341064]
12. RICTOR (Rapamycin-insensitive companion of mTOR) activates [this gene product] [ACSN, HINT, InnateDB, Lit-BM-17, REACH, SPIKE, Sparser, Wang; PMID 15718470, 17277771, 17517883, 18372248, 19203586, 16603397, 18566587, 19402821, 21177249, 21343617, 22337773, 16919458, 17545609, 18411301, 18566586, 21339740, 22990118, 25241761, 19844585, 22272775, 31931659, 33633735, 19143635]
13. [this gene product] ([this gene product]) activates [this gene product] [BioGRID, HINT, HPRD, InnateDB, IntAct, Kinexus, NetPath, PhosphoSite, SIGNOR, iPTMnet; PMID 19203586, 11579209, 11956222, 15998322, 16280327, 17554339, 20810279, 20971641, 22569334, 30078705, 7891724, 9395488, 35512704, 16549426, 12519783, 12621049, 16799564, 16914735, 17660512, 18662999, 20333651, 9651683]
14. CSNK2A1 (Casein kinase II subunit alpha) activates [this gene product] [ACSN, BioGRID, ELM, HPRD, Kinexus, PhosphoNetworks, PhosphoPoint, PhosphoSite, SIGNOR, Sparser, iPTMnet, phosphoELM; PMID 10671551, 10747897, 10837139, 11035045, 11689703, 11707428, 11972058, 16707567, 17374729, 17444818, 19662498, 20558317, 20976471, 21285348, 21506126, 15818404, 12149249, 21735093, 28451126, 29732088]
15. PPP2CB (Serine/threonine-protein phosphatase 2A catalytic subunit beta isoform) inhibits [this gene product] [ACSN, DEPOD, SIGNOR; PMID 10026142, 10995457, 16406523, 16680151, 18039929, 18042541, 18077353, 18559511, 18588945, 19216069, 19556239, 19996169, 20360384, 20452955, 11087733, 11812651, 15367694, 8650155]
16. ILK (Scaffold protein ILK) activates [this gene product] [Adhesome, BEL-Large-Corpus, BioGRID, CA1, Cui2007, HPRD, HPRD-phos, Kinexus, NCI-PID, PhosphoPoint, PhosphoSite, REACH, RLIMS-P, SIGNOR, SPIKE, Wang, iPTMnet, phosphoELM; PMID 10592173, 11313365, 11825911, 9736715, 11278835, 11445557, 11546794, 12149249, 12176337, 14500673, 10226025, 15899889, 15212693, 18772455, 19460343, 29152644, 16189514]
17. PPP2R1A (Serine/threonine-protein phosphatase 2A 65 kDa regulatory subunit A alpha isoform) acts on [this gene product] [ACSN, HINT, IntAct, SPIKE; PMID 10026142, 10995457, 16406523, 16680151, 18039929, 18042541, 18077353, 18559511, 18588945, 19216069, 19556239, 19996169, 20360384, 20452955, 16044149, 22569334, 35512704]
18. GSK3A (Glycogen synthase kinase-3 alpha) inhibits [this gene product] [BioGRID, HINT, HPRD, PhosphoSite, SIGNOR, iPTMnet; PMID 11509608, 11546794, 14645548, 14701753, 15678105, 16998585, 17505062, 19995607, 21775285, 22504172, 34941261, 11035810, 11884598, 8524413, 23142783]
19. PPP2R2A (Serine/threonine-protein phosphatase 2A 55 kDa regulatory subunit B alpha isoform) inhibits [this gene product] [ACSN, SIGNOR; PMID 10026142, 10995457, 16406523, 16680151, 18039929, 18042541, 18077353, 18559511, 18588945, 19216069, 19556239, 19996169, 20360384, 20452955]
20. PTPA (Serine/threonine-protein phosphatase 2A activator) inhibits (majority of sources) or activates [this gene product] [ACSN, Cui2007, HINT, SIGNOR, Wang; PMID 10026142, 10995457, 16406523, 16680151, 18039929, 18042541, 18559511, 18588945, 19216069, 20452955, 14645548, 17505062, 21159657]
21. TCL1A (T-cell leukemia/lymphoma protein 1A) activates [this gene product] [HINT, HPRD, InnateDB, IntAct, NetPath, SIGNOR, SPIKE; PMID 10716693, 10983986, 11707444, 12009899, 25910212, 26871637, 27229929, 29997244, 25416956, 31515488, 19770358, 15169787, 16189514]
22. BAD (Bcl2-associated agonist of cell death) acts on [this gene product] [BioGRID, HINT, HPRD, InnateDB, Lit-BM-17, NetPath, RLIMS-P, SPIKE; PMID 11994280, 10358075, 11500364, 15722337, 15998799, 19667065, 9381178, 15784622, 23085457, 25241761, 9651683, 22388478]
23. HSP90AA1 (Heat shock protein HSP 90-alpha) activates (majority of sources) or inhibits [this gene product] [ACSN, BioGRID, Cui2007, HINT, HPRD, InnateDB, IntAct, NetPath, SPIKE, Wang; PMID 12176997, 25714412, 10995457, 22504172, 32707033, 19356729, 12586360, 15843522, 35512704, 18266962, 16189514]
24. PPP2R5B (Serine/threonine-protein phosphatase 2A 56 kDa regulatory subunit beta isoform) inhibits [this gene product] [ACSN, SIGNOR; PMID 10026142, 10995457, 16406523, 16680151, 18039929, 18042541, 18559511, 18588945, 19216069, 20452955, 16495456]
25. PPP2R5C (Serine/threonine-protein phosphatase 2A 56 kDa regulatory subunit gamma isoform) inhibits [this gene product] [ACSN, CA1, Cui2007, Wang; PMID 10026142, 10995457, 16406523, 16680151, 18039929, 18042541, 18559511, 18588945, 19216069, 20452955, 11897496]
26. SMO (Protein smoothened) activates [this gene product] [ACSN, NCI-PID, Wang; PMID 17641202, 17688959, 18820483, 18997815, 19549984, 19592253, 20016067, 20643644, 20956384, 21209912, 16537363]
27. DAXX (Death domain-associated protein 6) acts on [this gene product] [ACSN; PMID 10026142, 10995457, 16406523, 16680151, 18039929, 18042541, 18559511, 18588945, 19216069, 20452955]
28. PPP2R5D (Serine/threonine-protein phosphatase 2A 56 kDa regulatory subunit delta isoform) inhibits [this gene product] [ACSN, Wang; PMID 10026142, 10995457, 16406523, 16680151, 18039929, 18042541, 18559511, 18588945, 19216069, 20452955]
29. INS (Insulin) activates [this gene product] [REACH, Sparser, Wang; PMID 11679435, 16457816, 17335965, 23160140, 23866690, 23912456, 24646332, 29432553, 30908701]
30. PDK2 ([Pyruvate dehydrogenase (acetyl-transferring)] kinase isozyme 2, mitochondrial) activates (majority of sources) or inhibits [this gene product] [Cui2007, HPRD, REACH, SIGNOR, SPIKE, Sparser, Wang; PMID 10438924, 10226025, 11369519, 19951971, 21998731, 23006971, 24931005, 29562639, 16341064]
31. PRKCZ (Protein kinase C zeta type) inhibits [this gene product] [BioGRID, HINT, HPRD, InnateDB, Kinexus, NCI-PID, SPIKE, Wang, iPTMnet; PMID 10085094, 18353613, 18650932, 11723139, 14560023, 11585925, 11748077, 15884057, 16189514]
32. PTEN (Phosphatidylinositol 3,4,5-trisphosphate 3-phosphatase and dual-specificity protein phosphatase PTEN) inhibits [this gene product] [Adhesome, HPRD, SPIKE, Wang; PMID 10592173, 10790335, 10866658, 12077256, 12297295, 19903340, 20596030, 20605778, 15184909]
33. CAMKK1 (Calcium/calmodulin-dependent protein kinase kinase 1) activates [this gene product] [HPRD, PhosphoPoint, PhosphoSite, SIGNOR, iPTMnet, phosphoELM; PMID 10833263, 10226025, 11278835, 11445557, 12149249, 14500673, 9368760, 9868760]
34. GNB1 (Guanine nucleotide-binding protein G(I)/G(S)/G(T) subunit beta-1) acts on [this gene product] [ACSN; PMID 11694535, 14652070, 15707890, 17374729, 17430994, 20223821, 21506126, 21640127]
35. GNGT1 (Guanine nucleotide-binding protein G(T) subunit gamma-T1) acts on [this gene product] [ACSN; PMID 11694535, 14652070, 15707890, 17374729, 17430994, 20223821, 21506126, 21640127]
36. PHLPP1 (PH domain leucine-rich repeat-containing protein phosphatase 1) inhibits [this gene product] [ACSN, DEPOD, HINT, InnateDB, Kinexus, REACH, Reactome, SIGNOR; PMID 15808505, 18511290, 19797085, 17386267, 15899889, 19261608, 20576936]
37. PHLPP2 (PH domain leucine-rich repeat-containing protein phosphatase 2) inhibits [this gene product] [ACSN, DEPOD, HINT, InnateDB, Kinexus, Reactome, SIGNOR; PMID 15808505, 18511290, 19797085, 17386267, 19261608, 24670654, 15899889]
38. EGFR (Epidermal growth factor receptor) acts on [this gene product] [ACSN, HINT, IntAct, Lit-BM-17, NetPath; PMID 17496910, 24658140, 25402006, 31980649, 35512704, 18662999]
39. HSPB1 (Heat shock protein beta-1) activates [this gene product] [Adhesome, HINT, Lit-BM-17, SPIKE, Sparser; PMID 11042204, 12740362, 17510053, 23397142, 29749377, 18266962]
40. PAK1 (Serine/threonine-protein kinase PAK 1) activates [this gene product] [Adhesome, HINT, HPRD, InnateDB, Lit-BM-17, iPTMnet; PMID 11435472, 12138087, 14585966, 14749719, 24886428, 23397142]
41. BRCA1 (Breast cancer type 1 susceptibility protein) inhibits [this gene product] [BioGRID, ELM, HINT, HPRD, SIGNOR; PMID 10542266, 21242970, 17428466, 19074868, 20085797]
42. DEPTOR (DEP domain-containing mTOR-interacting protein) acts on [this gene product] [SIGNOR; PMID 15718470, 18566586, 21157483, 21592956, 24670654]
43. DEPTOR+EEF1A1+MLST8+MTOR+PRR5+RICTOR complex activates [this gene product] [SIGNOR; PMID 15718470, 18566586, 21157483, 21592956, 24670654]
44. PIK3CA (Phosphatidylinositol 4,5-bisphosphate 3-kinase catalytic subunit alpha isoform) activates (majority of sources) or inhibits [this gene product] [BioGRID, Cui2007, HINT, Lit-BM-17, NCI-PID, PhosphoSite, Wang; PMID 21041639, 25793261, 19117013, 21816939, 16787925]
45. SRC (Proto-oncogene tyrosine-protein kinase Src) activates [this gene product] [Adhesome, HPRD, HPRD-phos, InnateDB, Kinexus, Lit-BM-17, PhosphoPoint, PhosphoSite, SIGNOR, Wang, iPTMnet, phosphoELM; PMID 11445557, 12600984, 18283331, 23242524, 25241761]
46. EGF (Pro-epidermal growth factor) acts on [this gene product] [ACSN, BEL-Large-Corpus, REACH, Sparser; PMID 17496910, 10908564, 17825284, 18579759]
47. IGF1 (Insulin-like growth factor 1) activates [this gene product] [Sparser, Wang; PMID 12875741, 19183465, 19402821, 9368760]
48. MAPKAPK2 (MAP kinase-activated protein kinase 2) acts on [this gene product] [HINT, HPRD, Lit-BM-17, PhosphoSite, RLIMS-P, iPTMnet, phosphoELM; PMID 11042204, 17510053, 25241761, 8978681]
49. PPP1CA (Serine/threonine-protein phosphatase PP1-alpha catalytic subunit) inhibits [this gene product] [DEPOD, HINT, SIGNOR; PMID 14633703, 11278544, 14645548, 20186153]
50. THEM4 (Acyl-coenzyme A thioesterase THEM4) inhibits [this gene product] [HINT, HPRD, InnateDB, IntAct, SIGNOR, Wang; PMID 11598301, 19541650, 22309289, 24670654]
51. ATM (Serine-protein kinase ATM) activates [this gene product] [IntAct, Kinexus, SPIKE; PMID 35512704, 15899889, 15546863]
52. CALM1 (Calmodulin-1) activates [this gene product] [ACSN, Cui2007, Wang; PMID 19608982, 2550447, 9859994]
53. CALM2 (Calmodulin-2) activates [this gene product] [ACSN, Cui2007, Wang; PMID 19608982, 2550447, 9859994]
54. CALM3 (Calmodulin-3) activates [this gene product] [ACSN, Cui2007, Wang; PMID 19608982, 2550447, 9859994]
55. CASP3 (Caspase-3) inhibits [this gene product] [ACSN, HPRD, HPRD-phos, InnateDB, SIGNOR, SPIKE; PMID 10579725, 12124386, 17544405]
56. HSP90AB1 (Heat shock protein HSP 90-beta) inhibits [this gene product] [ACSN, HINT, HPRD, InnateDB; PMID 12176997, 10995457, 20650008]
57. IRS1 (Insulin receptor substrate 1) activates [this gene product] [Adhesome, BEL-Large-Corpus, BioGRID, HPRD, REACH, Wang; PMID 10497255, 17721885, 29432553]
58. MAPK8IP1 (C-Jun-amino-terminal kinase-interacting protein 1) activates [this gene product] [BioGRID, HINT, HPRD, InnateDB, Wang; PMID 12194869, 15998799, 16343492]
59. MTCP1 (Protein p13 MTCP-1) activates [this gene product] [HPRD, SIGNOR, SPIKE; PMID 11707444, 10983986, 16189514]
60. PIK3R1 (Phosphatidylinositol 3-kinase regulatory subunit alpha) activates [this gene product] [HPRD, NetPath, PhosphoSite, SPIKE, Wang; PMID 10527852, 16799564, 19442713]
61. PTK6 (Protein-tyrosine kinase 6) activates [this gene product] [HPRD, InnateDB, PhosphoSite, SIGNOR, iPTMnet; PMID 15539407, 15994200, 20606012]
62. PTPN1 (Tyrosine-protein phosphatase non-receptor type 1) inhibits [this gene product] [Adhesome, HPRD, InnateDB, SIGNOR, SPIKE, Wang; PMID 11579209, 15632081, 16189514]
63. RARA (Retinoic acid receptor alpha) activates [this gene product] [HINT, NCI-PID, Wang; PMID 16417524, 23693014, 15608670]
64. TBC1D4 (TBC1 domain family member 4) acts on [this gene product] [InnateDB, REACH, SIGNOR; PMID 11994271, 25685986, 16880201]
65. TNK2 (Activated CDC42 kinase 1) activates [this gene product] [ACSN, SIGNOR, dbPTM, iPTMnet; PMID 10652228, 11394904, 20333297]
66. TRIB3 (Tribbles homolog 3) inhibits [this gene product] [BioGRID, HINT, HPRD, Lit-BM-17, SIGNOR, Wang; PMID 30071535, 12791994, 31844113]
67. AURKA (Aurora kinase A) activates [this gene product] [HINT, NCI-PID, Wang; PMID 24412244, 16894566]
68. ERBB3 (Receptor tyrosine-protein kinase erbB-3) activates [this gene product] [ACSN, NCI-PID, Wang; PMID 17496910, 17308105]
69. ESR1 (Estrogen receptor) activates [this gene product] [HPRD, NCI-PID, Wang; PMID 11139588, 15048073]
70. GAB2 (GRB2-associated-binding protein 2) activates [this gene product] [HINT, HPRD, InnateDB, Wang; PMID 11782427, 34941261]
71. GRB10 (Growth factor receptor-bound protein 10) activates [this gene product] [HPRD, InnateDB, NCI-PID, NetPath, Wang; PMID 11809791, 15722337]
72. ITGB1 (Integrin beta-1) activates [this gene product] [Adhesome, InnateDB; PMID 10896934, 16256741]
73. LRRK2 (Leucine-rich repeat serine/threonine-protein kinase 2) activates [this gene product] [HPRD, PhosphoSite, REACH, RLIMS-P, SIGNOR, iPTMnet, phosphoELM; PMID 21658387, 24916379]
74. PKN2 (Serine/threonine-protein kinase N2) acts on [this gene product] [HPRD, Kinexus, Lit-BM-17; PMID 10926925, 15899889]
75. PPP1CB (Serine/threonine-protein phosphatase PP1-beta catalytic subunit) inhibits [this gene product] [DEPOD, SIGNOR; PMID 14633703, 20186153]

Intercellular roles and location: intracellular, plasma membrane
SIGNOR pathways: Adipogenesis; GPCR_CRC; Parkinson
NetPath pathways: Advanced glycation end-products (AGE/RAGE); Alpha6 Beta4 Integrin; Androgen receptor (AR); B cell receptor (BCR); Brain-derived neurotrophic factor (BDNF); Corticotropin-releasing hormone (CRH); Epidermal growth factor receptor (EGFR); Fibroblast growth factor-1 (FGF1); Follicle-stimulating hormone (FSH); Gastrin; Ghrelin; Hedgehog; Inhibitor of differentiation (ID); Interleukin-1 (IL-1); Interleukin-11 (IL-11); Interleukin-2 (IL-2); Interleukin-3 (IL-3); Interleukin-4 (IL-4); Interleukin-5 (IL-5); Interleukin-6 (IL-6); Interleukin-7 (IL-7); Interleukin-9 (IL-9); Kit Receptor; Leptin; Notch; Oncostatin-M (OSM); Prolactin; Receptor activator of nuclear factor kappa-B ligand (RANKL); T Cell Receptor (TCR); TNF-related weak inducer of apoptosis (TWEAK); Thymic stromal lymphopoietin (TSLP); Thyroid-stimulating hormone (TSH); Transforming growth factor beta (TGF-beta) receptor; Tumor necrosis factor (TNF) alpha; Wnt
SignaLink pathways: Hedgehog; Receptor tyrosine kinase; TGF; Toll-like receptor; WNT

Target: AKT1 (part 1 of 2)
Identifier: P31749
Protein name: RAC-alpha serine/threonine-protein kinase